Text mining of the figure suggests these Homo sapiens genes: TLR7, MYD88, TLR2, IRAK4, IRAK1, TRAF6, ATG12, FOXO3

Caption: (A) Exosomal microRNAs (miRNAs), proteins, and muscle mass wasting. miR-21 interacts with and activates toll-like receptor 7 (TLR-7). TLR-7, through the c-Jun N-terminal kinase pathway (JNK) pathway, induces apoptosis of muscle cells, leading to atrophy (). Heat shock protein 70 (HSP70) and HSP90 that compose the membrane of exosomes can bind to TLR-4, activating this receptor on muscle cells and induce the muscle mass wasting (). Exosomal miR-182 is able to block transcript factor Foxo3’s action, inhibiting its action, reducing the expression of several atrophy genes, as light chain 3 (LC3), Atrogin-1, and ATG12 (). (B) Exosomal miRNAs, proteins, and systemic inflammation. miR-21 and miR-29 are able to interact and activate TLR-7/8–MyD88–nuclear factor kappa B (NFκB) pathway, inducing an increased expression and release of pro-inflammatory cytokines tumor necrosis factor alpha (TNF-α), interleukin-6 (IL-6), IL-8, and MCP-1 (, ). This pro-inflammatory state enhances protein degradation and inhibits protein synthesis. HSP70 and HSP90 present in exosomes membranes can bind to, and activate TLR-2 and TLR-4. When activated, these receptors promote the activation of the NFκB pathway, inducing a pro-inflammatory status ().
Paper: Role of Exosomal MicroRNAs and myomiRs in the Development of Cancer Cachexia-Associated Muscle Wasting. Rodolfo Marinho, et al. Front Nutr. 2017;4:69. PMC5767254, F2
Pathway figure: Exosomal microRNAs (miRNAs), proteins, and muscle mass wasting
